MNXR110191: R06374

Reaction: (R)-carvone (MNXM1370994) = (-)-cis-carveol (MNXM6487)
Not balanced or not checked.
Compounds:
- (R)-carvone (MNXM1370994; chebi:15400), C10H14O, charge 0, SMILES C=C(C)[C@@H]1CC=C(C)C(=O)C1
- (-)-cis-carveol (MNXM6487; chebi:227), C10H16O, charge 0, SMILES C=C(C)[C@@H]1CC=C(C)[C@H](O)C1

The same reaction in each source database:
- KEGG R06374: (4R,6R)-cis-Carveol <=> (-)-Carvone
- ModelSEED rxn04240 (R06374): (4R,6R)-cis-Carveol = 2 H+ + Carvol
